Target: Interleukin-36 receptor
Class: catalytic receptor
Family: Immunoglobulin-like family of IL-1 receptors
Subunits: Interleukin-1 receptor-like 2|IL-1 receptor accessory protein

Ligands:
Endogenous: IL-36α [IL36A] (agonist; human)
Endogenous: IL-36β [IL36B] (agonist; human)
Endogenous: IL-36γ [IL36G] (agonist; human)
Endogenous: IL-36 receptor antagonist [IL36RN] (antagonist; human)
imsidolimab (antibody, binding; pKd 9.8; monkey)
imsidolimab (antibody, binding; pKd 10.1; human)